Candidate Mus musculus genes, from OCR of the figure and alias matching: ras, Moap1, Mdm2, Apk

Caption: Signaling pathway with involvement of RASSF1A. This protein is involved in various signaling pathways which can induce apoptosis through Ras activation. It also acts independently of Ras and suppresses Akt signaling pathway through different mechanisms., ,
Paper: The Role and Function of Ras-association domain family in Cancer: A Review. Mohammad Reza Zinatizadeh, et al. Genes Dis. 2019 Dec;6(4):378-384. PMC6889020, F2
Pathway figure: Signaling pathway with involvement of RASSF1A
